(2Z,6E)-farnesyl diphosphate = (6R,7S)-himachala-9,11-diene + diphosphate
Rhea reaction RHEA:68836

Left side:
- (2Z,6E)-farnesyl diphosphate [2-cis,6-trans-farnesyl diphosphate(3−)]: CHEBI:162247; formula C15H25O7P2, charge -3; SMILES CC(C)=CCC/C(C)=C/CC/C(C)=C\COP(=O)([O-])OP(=O)([O-])[O-]
Right side:
- (6R,7S)-himachala-9,11-diene: CHEBI:173120; formula C15H24, charge 0; SMILES CC1=CC[C@@H]2C(=C1)C(C)(C)CCC[C@H]2C
- diphosphate [diphosphate(3−)]: CHEBI:33019; formula HO7P2, charge -3; SMILES O=P([O-])([O-])OP(=O)([O-])O
Reaction SMILES (left to right): CC(C)=CCC/C(C)=C/CC/C(C)=C\COP(=O)([O-])OP(=O)([O-])[O-]>>[H][C@@]12CC=C(C)C=C1C(C)(C)CCC[C@H]2C.O=P([O-])([O-])OP(=O)([O-])O
Status: approved, chemically balanced.

Literature: PMID:26936952
